BOP1 (block of proliferation 1)
Signalling relations curated in SPIKE. Organism: Homo sapiens.

Interacts with: ARRB1 (Y2H) [PMID 17145710, 17353931]; ARRB2 (Y2H) [PMID 17145710, 17353931]